Regulon: FruR regulon
Species: Anoxybacillus flavithermus WK1
Database: RegPrecise 3
Biological process: Fructose utilization
Effector: Fructose-6-phosphate
Regulator family: DeoR
Regulator locus tag: Aflv_1578
Regulog: FruR - Bacillales
Regulator type: Transcription factor
Size: 3 genes in 1 operons
Method: comparative genomics reconstruction; positions are relative to the first gene's start codon

Regulated operons:
Operon fruR-fruK-fruA
  Sites: TGAACGTTTA-(0)-TGAATGATTT at -121 (score 8); TGAATGAATT-(0)-TGGTTGATTT at -70 (score 8.4)
  fruR (Aflv_1478): Transcriptional regulator of fructose utilization, DeoR family
  fruK (Aflv_1477): 1-phosphofructokinase (EC 2.7.1.56)
  fruA (Aflv_1476): PTS system, fructose-specific IIA component (EC 2.7.1.69) / PTS system, fructose-specific IIB component (EC 2.7.1.69) / PTS system, fructose-specific IIC component (EC 2.7.1.69)
